MNXR203619: reaction in the MetaNetX namespace

Reaction: dTDP (MNXM152) + dCDP (MNXM411) = dTMP (MNXM257) + dCTP (MNXM360)
Mass and charge balanced.
Compounds:
- dTDP (MNXM152; chebi:58369), C10H13N2O11P2, charge -3, SMILES CC1=CN([C@H]2C[C@H](O)[C@@H](COP(=O)([O-])OP(=O)([O-])[O-])O2)C(=O)NC1=O
- dCDP (MNXM411; chebi:58593), C9H12N3O10P2, charge -3, SMILES NC1=NC(=O)N([C@H]2C[C@H](O)[C@@H](COP(=O)([O-])OP(=O)([O-])[O-])O2)C=C1
- dTMP (MNXM257; chebi:63528), C10H13N2O8P, charge -2, SMILES CC1=CN([C@H]2C[C@H](O)[C@@H](COP(=O)([O-])[O-])O2)C(=O)NC1=O
- dCTP (MNXM360; chebi:61481), C9H12N3O13P3, charge -4, SMILES NC1=NC(=O)N([C@H]2C[C@H](O)[C@@H](COP(=O)([O-])OP(=O)([O-])OP(=O)([O-])[O-])O2)C=C1

The same reaction in each source database:
- Rhea 82691: dCTP + dTMP = dCDP + dTDP
